# DUVAL_6H_100NM-IXB-TREATMENT_UP

Organism: Arabidopsis thaliana
Source: PlantGSEA

Up-regulated at least 1.5-fold at 6 h of 100 nM IXB treatment  (p-value < 0.05) (Table S3 PubmedID:19198845)

The plant cell wall determines cell shape and is the main barrier against environmental challenges. Perturbations in the cellulose content of the wall lead to global modifications in cellular homeostasis, as seen in cellulose synthase mutants or after inhibiting cellulose synthesis. In particular, application of inhibitors of cellulose synthesis such as thaxtomin A (TA) and isoxaben (IXB) initiates a programmed cell death (PCD) in Arabidopsis thaliana suspension cells that is dependent on de novo gene transcription. To further understand how TA and IXB activate PCD, a whole genome microarray analysis was performed on mRNA isolated from Arabidopsis suspension cells exposed to TA and IXB. More than 75% of the genes upregulated by TA were also upregulated by IXB, including genes encoding cell wall-related and calcium-binding proteins, defence/stress-related transcription factors, signalling components and cell death-related proteins. Comparisons with published transcriptional analyses revealed that half of these genes were also induced by ozone, wounding, bacterial elicitor, Yariv reagent, chitin and H2O2. These Data indicate that both IXB and TA activate a similar gene expression profile, which includes an important subset of genes generally induced in response to various biotic and abiotic stress. However, genes typically activated during the defence response mediated by classical salicylic acid, jasmonate or ethylene signalling pathways were not upregulated in response to TA and IXB. These results suggest that inhibition of cellulose synthesis induces PCD by the activation of common stress-related pathways that would somehow bypass the classical hormone-dependent defence pathways.

Genes (271):
4CL1, ABCA7, ABCG1, ACHT5, ACS11, ACS2, ACS6, ACS7, ADT4, AGO3, AGP18, AGP2, AGP20, AGP22, AGP4, AOC3, AT1G05340, AT1G07135, AT1G09390, AT1G13340, AT1G14480, AT1G17620, AT1G20070, AT1G20520, AT1G22190,
AT1G23030, AT1G26730, AT1G32920, AT1G33260, AT1G33760, AT1G44130, AT1G44830, AT1G47655, AT1G50040, AT1G51270, AT1G51620, AT1G53540, AT1G58420, AT1G61890, AT1G63840, AT1G66180, AT1G69430, AT1G69840, AT1G72430, AT1G76600, AT1G77640, AT2G01300, AT2G12400, AT2G22880, AT2G24600,
AT2G27080, AT2G27500, AT2G29500, AT2G29995, AT2G30930, AT2G32020, AT2G32030, AT2G32190, AT2G32210, AT2G34930, AT2G35290, AT2G38870, AT2G39110, AT2G39210, AT2G39400, AT2G39650, AT2G41640, AT2G44500, AT2G46600, AT2G47550, AT3G04640, AT3G15450, AT3G15630, AT3G19680, AT3G23170,
AT3G25600, AT3G29970, AT3G49220, AT3G55840, AT3G57450, AT3G59350, AT3G60420, AT4G02170, AT4G20830, AT4G20860, AT4G22470, AT4G24050, AT4G24110, AT4G27280, AT4G27652, AT4G29780, AT4G32800, AT4G33985, AT4G34150, AT4G35110, AT4G36010, AT4G36500, AT4G39675, AT4G39840, AT5G04760,
AT5G06730, AT5G08350, AT5G10695, AT5G15950, AT5G17350, AT5G17650, AT5G24430, AT5G25930, AT5G37540, AT5G38700, AT5G38710, AT5G39580, AT5G39670, AT5G41800, AT5G42200, AT5G43520, AT5G45280, AT5G47070, AT5G51190, AT5G55050, AT5G56100, AT5G61620, ATBETAFRUCT4, ATBFRUCT1, ATPMEPCRB,
B120, BAP1, BCA4, BCB, BCS1, BEN1, BGLU45, BGLU46, BME3, BON1, bZIP1, CAF1a, CAF1b, CCR2, CCR3, CK1, CML38, CMPG1, CNGC19, COBL8, CPK4, CSLA03, CSLC04, cycp3;1, CYP706A2,
CYP707A3, CYP81D8, CYP81F2, DIC2, DIN10, DREB26, ENODL8, ERD10, ERD3, ERD5, ERD6, ERF104, ERF2, ERF5, EXLA1, EXLA2, EXLA3, EXPA12, FBS1, FH8, FLA13, FLA16, FLA18, FLA9, GA2OX2,
GATL10, GH9B5, GILP, GSTF3, GSTU11, GT2, HCT, HIR2, HMT-1, HSFA3, HSP17.4, HSP17.6A, HSP17.6II, HSP18.2, HSPRO2, IGMT1, IRX15-L, JAZ1, KELP, LGT9, LOX4, MAN1, MAPKKK16, MIOX2, MKK9,
MT3, MYB15, MYB77, NAC019, NAC083, NDL3, NET4B, NHL3, NUDT7, OPR2, OPT4, OSM34, PA2, PAD3, PAL2, PBP1, PCR2, PDF1.4, PERK9, PFA-DSP3, PG2, PHI-1, PMEPCRF, PMT5, PMT6,
PPDK, PRA1.B4, Prx37, PSK3, PUB23, PUP18, PYL7, RAB8C, RALFL28, RAV2, RBOHD, RCAR1, RHA1B, RHA3B, RHL41, RING1, RIPK, RVE2, S6K2, SAG21, sks9, STP4, STZ, SYP122, SZF1,
TCH3, TCH4, TET8, TET9, TMAC2, TPPD, UCP5, UGT73D1, WRKY33, WRKY46, WRKY48, WRKY75, XTH15, XTH16, XTH18, XTH19, XTH24, XTH30, XTR6, ZAR1, ZAT6

Authors: Liming Lai and Xijin Ge
Collection: Literature
